Organism: Bos taurus

Pathways
De Novo Triacylglycerol Biosynthesis TG(20:5(5Z,8Z,11Z,14Z,17Z)/22:0/22:5(7Z,10Z,13Z,16Z,19Z)) (SMP0076946); De Novo Triacylglycerol Biosynthesis TG(20:5(5Z,8Z,11Z,14Z,17Z)/22:0/22:6(4Z,7Z,10Z,13Z,16Z,19Z)) (SMP0076947); De Novo Triacylglycerol Biosynthesis TG(20:5(5Z,8Z,11Z,14Z,17Z)/22:0/24:0) (SMP0076948); De Novo Triacylglycerol Biosynthesis TG(20:5(5Z,8Z,11Z,14Z,17Z)/22:0/24:1(15Z)) (SMP0076949); De Novo Triacylglycerol Biosynthesis TG(20:5(5Z,8Z,11Z,14Z,17Z)/22:1(13Z)/22:1(13Z)) (SMP0076950); De Novo Triacylglycerol Biosynthesis TG(20:5(5Z,8Z,11Z,14Z,17Z)/22:1(13Z)/22:2(13Z,16Z)) (SMP0076951); De Novo Triacylglycerol Biosynthesis TG(20:5(5Z,8Z,11Z,14Z,17Z)/22:1(13Z)/22:4(7Z,10Z,13Z,16Z)) (SMP0076952); De Novo Triacylglycerol Biosynthesis TG(20:5(5Z,8Z,11Z,14Z,17Z)/22:1(13Z)/22:5(4Z,7Z,10Z,13Z,16Z)) (SMP0076953); De Novo Triacylglycerol Biosynthesis TG(20:5(5Z,8Z,11Z,14Z,17Z)/22:1(13Z)/22:5(7Z,10Z,13Z,16Z,19Z)) (SMP0076954); De Novo Triacylglycerol Biosynthesis TG(20:5(5Z,8Z,11Z,14Z,17Z)/22:1(13Z)/22:6(4Z,7Z,10Z,13Z,16Z,19Z)) (SMP0076955); De Novo Triacylglycerol Biosynthesis TG(20:5(5Z,8Z,11Z,14Z,17Z)/22:1(13Z)/24:0) (SMP0076956); De Novo Triacylglycerol Biosynthesis TG(20:5(5Z,8Z,11Z,14Z,17Z)/22:1(13Z)/24:1(15Z)) (SMP0076957); De Novo Triacylglycerol Biosynthesis TG(20:5(5Z,8Z,11Z,14Z,17Z)/22:2(13Z,16Z)/22:2(13Z,16Z)) (SMP0076958); De Novo Triacylglycerol Biosynthesis TG(20:5(5Z,8Z,11Z,14Z,17Z)/22:2(13Z,16Z)/22:4(7Z,10Z,13Z,16Z)) (SMP0076959); De Novo Triacylglycerol Biosynthesis TG(20:5(5Z,8Z,11Z,14Z,17Z)/22:2(13Z,16Z)/22:5(4Z,7Z,10Z,13Z,16Z)) (SMP0076960); De Novo Triacylglycerol Biosynthesis TG(20:5(5Z,8Z,11Z,14Z,17Z)/22:2(13Z,16Z)/22:5(7Z,10Z,13Z,16Z,19Z)) (SMP0076961); De Novo Triacylglycerol Biosynthesis TG(20:5(5Z,8Z,11Z,14Z,17Z)/22:2(13Z,16Z)/22:6(4Z,7Z,10Z,13Z,16Z,19Z)) (SMP0076962); De Novo Triacylglycerol Biosynthesis TG(20:5(5Z,8Z,11Z,14Z,17Z)/22:2(13Z,16Z)/24:0) (SMP0076963); De Novo Triacylglycerol Biosynthesis TG(20:5(5Z,8Z,11Z,14Z,17Z)/22:2(13Z,16Z)/24:1(15Z)) (SMP0076964); De Novo Triacylglycerol Biosynthesis TG(20:5(5Z,8Z,11Z,14Z,17Z)/22:4(7Z,10Z,13Z,16Z)/22:4(7Z,10Z,13Z,16Z)) (SMP0076965); De Novo Triacylglycerol Biosynthesis TG(20:5(5Z,8Z,11Z,14Z,17Z)/22:4(7Z,10Z,13Z,16Z)/22:5(4Z,7Z,10Z,13Z,16Z)) (SMP0076966); De Novo Triacylglycerol Biosynthesis TG(20:5(5Z,8Z,11Z,14Z,17Z)/22:4(7Z,10Z,13Z,16Z)/22:5(7Z,10Z,13Z,16Z,19Z)) (SMP0076967); De Novo Triacylglycerol Biosynthesis TG(20:5(5Z,8Z,11Z,14Z,17Z)/22:4(7Z,10Z,13Z,16Z)/22:6(4Z,7Z,10Z,13Z,16Z,19Z)) (SMP0076968); De Novo Triacylglycerol Biosynthesis TG(20:5(5Z,8Z,11Z,14Z,17Z)/22:4(7Z,10Z,13Z,16Z)/24:0) (SMP0076969); De Novo Triacylglycerol Biosynthesis TG(20:5(5Z,8Z,11Z,14Z,17Z)/22:4(7Z,10Z,13Z,16Z)/24:1(15Z)) (SMP0076970); De Novo Triacylglycerol Biosynthesis TG(20:5(5Z,8Z,11Z,14Z,17Z)/22:5(4Z,7Z,10Z,13Z,16Z)/22:5(4Z,7Z,10Z,13Z,16Z)) (SMP0076971); De Novo Triacylglycerol Biosynthesis TG(20:5(5Z,8Z,11Z,14Z,17Z)/22:5(4Z,7Z,10Z,13Z,16Z)/22:5(7Z,10Z,13Z,16Z,19Z)) (SMP0076972); De Novo Triacylglycerol Biosynthesis TG(20:5(5Z,8Z,11Z,14Z,17Z)/22:5(4Z,7Z,10Z,13Z,16Z)/22:6(4Z,7Z,10Z,13Z,16Z,19Z)) (SMP0076973); De Novo Triacylglycerol Biosynthesis TG(20:5(5Z,8Z,11Z,14Z,17Z)/22:5(4Z,7Z,10Z,13Z,16Z)/24:0) (SMP0076974); De Novo Triacylglycerol Biosynthesis TG(20:5(5Z,8Z,11Z,14Z,17Z)/22:5(4Z,7Z,10Z,13Z,16Z)/24:1(15Z)) (SMP0076975); De Novo Triacylglycerol Biosynthesis TG(20:5(5Z,8Z,11Z,14Z,17Z)/22:5(7Z,10Z,13Z,16Z,19Z)/22:5(7Z,10Z,13Z,16Z,19Z)) (SMP0076976); De Novo Triacylglycerol Biosynthesis TG(20:5(5Z,8Z,11Z,14Z,17Z)/22:5(7Z,10Z,13Z,16Z,19Z)/22:6(4Z,7Z,10Z,13Z,16Z,19Z)) (SMP0076977); De Novo Triacylglycerol Biosynthesis TG(20:5(5Z,8Z,11Z,14Z,17Z)/22:5(7Z,10Z,13Z,16Z,19Z)/24:0) (SMP0076978); De Novo Triacylglycerol Biosynthesis TG(20:5(5Z,8Z,11Z,14Z,17Z)/22:5(7Z,10Z,13Z,16Z,19Z)/24:1(15Z)) (SMP0076979); De Novo Triacylglycerol Biosynthesis TG(20:5(5Z,8Z,11Z,14Z,17Z)/22:6(4Z,7Z,10Z,13Z,16Z,19Z)/22:6(4Z,7Z,10Z,13Z,16Z,19Z)) (SMP0076980); De Novo Triacylglycerol Biosynthesis TG(20:5(5Z,8Z,11Z,14Z,17Z)/22:6(4Z,7Z,10Z,13Z,16Z,19Z)/24:0) (SMP0076981); De Novo Triacylglycerol Biosynthesis TG(20:5(5Z,8Z,11Z,14Z,17Z)/22:6(4Z,7Z,10Z,13Z,16Z,19Z)/24:1(15Z)) (SMP0076982); De Novo Triacylglycerol Biosynthesis TG(20:5(5Z,8Z,11Z,14Z,17Z)/24:0/24:0) (SMP0076983); De Novo Triacylglycerol Biosynthesis TG(20:5(5Z,8Z,11Z,14Z,17Z)/24:0/24:1(15Z)) (SMP0076984); De Novo Triacylglycerol Biosynthesis TG(20:5(5Z,8Z,11Z,14Z,17Z)/24:1(15Z)/24:1(15Z)) (SMP0076985); De Novo Triacylglycerol Biosynthesis TG(21:0/10:0/10:0) (SMP0108335); De Novo Triacylglycerol Biosynthesis TG(21:0/10:0/12:0) (SMP0108363); De Novo Triacylglycerol Biosynthesis TG(21:0/10:0/13:0) (SMP0108339); De Novo Triacylglycerol Biosynthesis TG(21:0/10:0/17:0) (SMP0108349); De Novo Triacylglycerol Biosynthesis TG(21:0/10:0/18:0) (SMP0108337); De Novo Triacylglycerol Biosynthesis TG(21:0/10:0/22:0) (SMP0108367); De Novo Triacylglycerol Biosynthesis TG(21:0/12:0/12:0) (SMP0108361); De Novo Triacylglycerol Biosynthesis TG(21:0/12:0/13:0) (SMP0108351); De Novo Triacylglycerol Biosynthesis TG(21:0/12:0/14:0) (SMP0108344); De Novo Triacylglycerol Biosynthesis TG(21:0/12:0/15:0) (SMP0108371); De Novo Triacylglycerol Biosynthesis TG(21:0/12:0/16:0) (SMP0108383); De Novo Triacylglycerol Biosynthesis TG(21:0/12:0/18:0) (SMP0108387); De Novo Triacylglycerol Biosynthesis TG(21:0/12:0/22:0) (SMP0108366); De Novo Triacylglycerol Biosynthesis TG(21:0/12:0/a-13:0) (SMP0109437); De Novo Triacylglycerol Biosynthesis TG(21:0/12:0/a-15:0) (SMP0109438); De Novo Triacylglycerol Biosynthesis TG(21:0/12:0/a-17:0) (SMP0109439); De Novo Triacylglycerol Biosynthesis TG(21:0/12:0/a-21:0) (SMP0109440); De Novo Triacylglycerol Biosynthesis TG(21:0/12:0/a-25:0) (SMP0109441); De Novo Triacylglycerol Biosynthesis TG(21:0/12:0/i-12:0) (SMP0109442); De Novo Triacylglycerol Biosynthesis TG(21:0/12:0/i-13:0) (SMP0109443); De Novo Triacylglycerol Biosynthesis TG(21:0/12:0/i-14:0) (SMP0109444); De Novo Triacylglycerol Biosynthesis TG(21:0/12:0/i-15:0) (SMP0109445); De Novo Triacylglycerol Biosynthesis TG(21:0/12:0/i-16:0) (SMP0109446); De Novo Triacylglycerol Biosynthesis TG(21:0/12:0/i-17:0) (SMP0109447); De Novo Triacylglycerol Biosynthesis TG(21:0/12:0/i-18:0) (SMP0109448); De Novo Triacylglycerol Biosynthesis TG(21:0/12:0/i-19:0) (SMP0109449); De Novo Triacylglycerol Biosynthesis TG(21:0/12:0/i-20:0) (SMP0109450); De Novo Triacylglycerol Biosynthesis TG(21:0/12:0/i-21:0) (SMP0109451); De Novo Triacylglycerol Biosynthesis TG(21:0/12:0/i-22:0) (SMP0109452); De Novo Triacylglycerol Biosynthesis TG(21:0/12:0/i-24:0) (SMP0109453); De Novo Triacylglycerol Biosynthesis TG(21:0/13:0/13:0) (SMP0108368); De Novo Triacylglycerol Biosynthesis TG(21:0/13:0/16:0) (SMP0108380); De Novo Triacylglycerol Biosynthesis TG(21:0/13:0/17:0) (SMP0108345); De Novo Triacylglycerol Biosynthesis TG(21:0/13:0/18:0) (SMP0108341); De Novo Triacylglycerol Biosynthesis TG(21:0/13:0/22:0) (SMP0108388); De Novo Triacylglycerol Biosynthesis TG(21:0/13:0/a-13:0) (SMP0109454); De Novo Triacylglycerol Biosynthesis TG(21:0/13:0/a-15:0) (SMP0109455); De Novo Triacylglycerol Biosynthesis TG(21:0/13:0/a-17:0) (SMP0109456); De Novo Triacylglycerol Biosynthesis TG(21:0/13:0/a-21:0) (SMP0109457); De Novo Triacylglycerol Biosynthesis TG(21:0/13:0/a-25:0) (SMP0109458); De Novo Triacylglycerol Biosynthesis TG(21:0/13:0/i-12:0) (SMP0109459); De Novo Triacylglycerol Biosynthesis TG(21:0/13:0/i-13:0) (SMP0109460); De Novo Triacylglycerol Biosynthesis TG(21:0/13:0/i-14:0) (SMP0109461); De Novo Triacylglycerol Biosynthesis TG(21:0/13:0/i-15:0) (SMP0109462); De Novo Triacylglycerol Biosynthesis TG(21:0/13:0/i-16:0) (SMP0109463); De Novo Triacylglycerol Biosynthesis TG(21:0/13:0/i-17:0) (SMP0109464); De Novo Triacylglycerol Biosynthesis TG(21:0/13:0/i-18:0) (SMP0109465); De Novo Triacylglycerol Biosynthesis TG(21:0/13:0/i-19:0) (SMP0109466); De Novo Triacylglycerol Biosynthesis TG(21:0/13:0/i-20:0) (SMP0109467); De Novo Triacylglycerol Biosynthesis TG(21:0/13:0/i-21:0) (SMP0109468); De Novo Triacylglycerol Biosynthesis TG(21:0/13:0/i-22:0) (SMP0109469); De Novo Triacylglycerol Biosynthesis TG(21:0/13:0/i-24:0) (SMP0109470); De Novo Triacylglycerol Biosynthesis TG(21:0/14:0/10:0) (SMP0108347); De Novo Triacylglycerol Biosynthesis TG(21:0/14:0/13:0) (SMP0108342); De Novo Triacylglycerol Biosynthesis TG(21:0/14:0/14:0) (SMP0108338); De Novo Triacylglycerol Biosynthesis TG(21:0/14:0/16:0) (SMP0108346); De Novo Triacylglycerol Biosynthesis TG(21:0/14:0/17:0) (SMP0108352); De Novo Triacylglycerol Biosynthesis TG(21:0/14:0/18:0) (SMP0108386); De Novo Triacylglycerol Biosynthesis TG(21:0/14:0/22:0) (SMP0108334); De Novo Triacylglycerol Biosynthesis TG(21:0/14:0/8:0) (SMP0108365); De Novo Triacylglycerol Biosynthesis TG(21:0/14:0/a-13:0) (SMP0109471); De Novo Triacylglycerol Biosynthesis TG(21:0/14:0/a-15:0) (SMP0109472); De Novo Triacylglycerol Biosynthesis TG(21:0/14:0/a-17:0) (SMP0109473); De Novo Triacylglycerol Biosynthesis TG(21:0/14:0/a-21:0) (SMP0109474); De Novo Triacylglycerol Biosynthesis TG(21:0/14:0/a-25:0) (SMP0109475); De Novo Triacylglycerol Biosynthesis TG(21:0/14:0/i-12:0) (SMP0109476); De Novo Triacylglycerol Biosynthesis TG(21:0/14:0/i-13:0) (SMP0109477); De Novo Triacylglycerol Biosynthesis TG(21:0/14:0/i-14:0) (SMP0109478); De Novo Triacylglycerol Biosynthesis TG(21:0/14:0/i-15:0) (SMP0109479); De Novo Triacylglycerol Biosynthesis TG(21:0/14:0/i-16:0) (SMP0109480); De Novo Triacylglycerol Biosynthesis TG(21:0/14:0/i-17:0) (SMP0109481); De Novo Triacylglycerol Biosynthesis TG(21:0/14:0/i-18:0) (SMP0109482); De Novo Triacylglycerol Biosynthesis TG(21:0/14:0/i-19:0) (SMP0109483); De Novo Triacylglycerol Biosynthesis TG(21:0/14:0/i-20:0) (SMP0109484); De Novo Triacylglycerol Biosynthesis TG(21:0/14:0/i-21:0) (SMP0109485); De Novo Triacylglycerol Biosynthesis TG(21:0/14:0/i-22:0) (SMP0109486); De Novo Triacylglycerol Biosynthesis TG(21:0/14:0/i-24:0) (SMP0109487); De Novo Triacylglycerol Biosynthesis TG(21:0/15:0/10:0) (SMP0108372); De Novo Triacylglycerol Biosynthesis TG(21:0/15:0/13:0) (SMP0108358); De Novo Triacylglycerol Biosynthesis TG(21:0/15:0/14:0) (SMP0108375); De Novo Triacylglycerol Biosynthesis TG(21:0/15:0/15:0) (SMP0108348); De Novo Triacylglycerol Biosynthesis TG(21:0/15:0/17:0) (SMP0108384); De Novo Triacylglycerol Biosynthesis TG(21:0/15:0/18:0) (SMP0108369); De Novo Triacylglycerol Biosynthesis TG(21:0/15:0/22:0) (SMP0108392); De Novo Triacylglycerol Biosynthesis TG(21:0/15:0/8:0) (SMP0108354); De Novo Triacylglycerol Biosynthesis TG(21:0/15:0/a-13:0) (SMP0109488); De Novo Triacylglycerol Biosynthesis TG(21:0/15:0/a-15:0) (SMP0109489); De Novo Triacylglycerol Biosynthesis TG(21:0/15:0/a-17:0) (SMP0109490); De Novo Triacylglycerol Biosynthesis TG(21:0/15:0/a-21:0) (SMP0109491); De Novo Triacylglycerol Biosynthesis TG(21:0/15:0/a-25:0) (SMP0109492); De Novo Triacylglycerol Biosynthesis TG(21:0/15:0/i-12:0) (SMP0109493); De Novo Triacylglycerol Biosynthesis TG(21:0/15:0/i-13:0) (SMP0109494); De Novo Triacylglycerol Biosynthesis TG(21:0/15:0/i-14:0) (SMP0109495); De Novo Triacylglycerol Biosynthesis TG(21:0/15:0/i-15:0) (SMP0109496); De Novo Triacylglycerol Biosynthesis TG(21:0/15:0/i-16:0) (SMP0109497); De Novo Triacylglycerol Biosynthesis TG(21:0/15:0/i-17:0) (SMP0109498); De Novo Triacylglycerol Biosynthesis TG(21:0/15:0/i-18:0) (SMP0109499); De Novo Triacylglycerol Biosynthesis TG(21:0/15:0/i-19:0) (SMP0109500); De Novo Triacylglycerol Biosynthesis TG(21:0/15:0/i-20:0) (SMP0109501); De Novo Triacylglycerol Biosynthesis TG(21:0/15:0/i-21:0) (SMP0109502); De Novo Triacylglycerol Biosynthesis TG(21:0/15:0/i-22:0) (SMP0109503); De Novo Triacylglycerol Biosynthesis TG(21:0/15:0/i-24:0) (SMP0109504); De Novo Triacylglycerol Biosynthesis TG(21:0/16:0/10:0) (SMP0108350); De Novo Triacylglycerol Biosynthesis TG(21:0/16:0/15:0) (SMP0108355); De Novo Triacylglycerol Biosynthesis TG(21:0/16:0/16:0) (SMP0108381); De Novo Triacylglycerol Biosynthesis TG(21:0/16:0/17:0) (SMP0108364); De Novo Triacylglycerol Biosynthesis TG(21:0/16:0/18:0) (SMP0108356); De Novo Triacylglycerol Biosynthesis TG(21:0/16:0/22:0) (SMP0108385); De Novo Triacylglycerol Biosynthesis TG(21:0/16:0/a-13:0) (SMP0109505); De Novo Triacylglycerol Biosynthesis TG(21:0/16:0/a-15:0) (SMP0109506); De Novo Triacylglycerol Biosynthesis TG(21:0/16:0/a-17:0) (SMP0109507); De Novo Triacylglycerol Biosynthesis TG(21:0/16:0/a-21:0) (SMP0109508); De Novo Triacylglycerol Biosynthesis TG(21:0/16:0/a-25:0) (SMP0109509); De Novo Triacylglycerol Biosynthesis TG(21:0/16:0/i-12:0) (SMP0109510); De Novo Triacylglycerol Biosynthesis TG(21:0/16:0/i-13:0) (SMP0109511); De Novo Triacylglycerol Biosynthesis TG(21:0/16:0/i-14:0) (SMP0109512); De Novo Triacylglycerol Biosynthesis TG(21:0/16:0/i-15:0) (SMP0109513); De Novo Triacylglycerol Biosynthesis TG(21:0/16:0/i-16:0) (SMP0109514); De Novo Triacylglycerol Biosynthesis TG(21:0/16:0/i-17:0) (SMP0109515); De Novo Triacylglycerol Biosynthesis TG(21:0/16:0/i-18:0) (SMP0109516); De Novo Triacylglycerol Biosynthesis TG(21:0/16:0/i-19:0) (SMP0109517); De Novo Triacylglycerol Biosynthesis TG(21:0/16:0/i-20:0) (SMP0109518); De Novo Triacylglycerol Biosynthesis TG(21:0/16:0/i-21:0) (SMP0109519); De Novo Triacylglycerol Biosynthesis TG(21:0/16:0/i-22:0) (SMP0109520); De Novo Triacylglycerol Biosynthesis TG(21:0/16:0/i-24:0) (SMP0109521); De Novo Triacylglycerol Biosynthesis TG(21:0/17:0/12:0) (SMP0108376); De Novo Triacylglycerol Biosynthesis TG(21:0/17:0/17:0) (SMP0108393); De Novo Triacylglycerol Biosynthesis TG(21:0/17:0/8:0) (SMP0108377); De Novo Triacylglycerol Biosynthesis TG(21:0/17:0/a-13:0) (SMP0109522); De Novo Triacylglycerol Biosynthesis TG(21:0/17:0/a-15:0) (SMP0109523); De Novo Triacylglycerol Biosynthesis TG(21:0/17:0/a-17:0) (SMP0109524); De Novo Triacylglycerol Biosynthesis TG(21:0/17:0/a-21:0) (SMP0109525); De Novo Triacylglycerol Biosynthesis TG(21:0/17:0/a-25:0) (SMP0109526); De Novo Triacylglycerol Biosynthesis TG(21:0/17:0/i-12:0) (SMP0109527); De Novo Triacylglycerol Biosynthesis TG(21:0/17:0/i-13:0) (SMP0109528); De Novo Triacylglycerol Biosynthesis TG(21:0/17:0/i-14:0) (SMP0109529); De Novo Triacylglycerol Biosynthesis TG(21:0/17:0/i-15:0) (SMP0109530); De Novo Triacylglycerol Biosynthesis TG(21:0/17:0/i-16:0) (SMP0109531); De Novo Triacylglycerol Biosynthesis TG(21:0/17:0/i-17:0) (SMP0109532); De Novo Triacylglycerol Biosynthesis TG(21:0/17:0/i-18:0) (SMP0109533); De Novo Triacylglycerol Biosynthesis TG(21:0/17:0/i-19:0) (SMP0109534); De Novo Triacylglycerol Biosynthesis TG(21:0/17:0/i-20:0) (SMP0109535); De Novo Triacylglycerol Biosynthesis TG(21:0/17:0/i-21:0) (SMP0109536); De Novo Triacylglycerol Biosynthesis TG(21:0/17:0/i-22:0) (SMP0109537); De Novo Triacylglycerol Biosynthesis TG(21:0/17:0/i-24:0) (SMP0109538); De Novo Triacylglycerol Biosynthesis TG(21:0/18:0/17:0) (SMP0108396); De Novo Triacylglycerol Biosynthesis TG(21:0/18:0/18:0) (SMP0108399); De Novo Triacylglycerol Biosynthesis TG(21:0/18:0/a-13:0) (SMP0109539); De Novo Triacylglycerol Biosynthesis TG(21:0/18:0/a-15:0) (SMP0109540); De Novo Triacylglycerol Biosynthesis TG(21:0/18:0/a-17:0) (SMP0109541); De Novo Triacylglycerol Biosynthesis TG(21:0/18:0/a-21:0) (SMP0109542); De Novo Triacylglycerol Biosynthesis TG(21:0/18:0/a-25:0) (SMP0109543); De Novo Triacylglycerol Biosynthesis TG(21:0/18:0/i-12:0) (SMP0109544); De Novo Triacylglycerol Biosynthesis TG(21:0/18:0/i-13:0) (SMP0109545); De Novo Triacylglycerol Biosynthesis TG(21:0/18:0/i-14:0) (SMP0109546); De Novo Triacylglycerol Biosynthesis TG(21:0/18:0/i-15:0) (SMP0109547); De Novo Triacylglycerol Biosynthesis TG(21:0/18:0/i-16:0) (SMP0109548); De Novo Triacylglycerol Biosynthesis TG(21:0/18:0/i-17:0) (SMP0109549); De Novo Triacylglycerol Biosynthesis TG(21:0/18:0/i-18:0) (SMP0109550); De Novo Triacylglycerol Biosynthesis TG(21:0/18:0/i-19:0) (SMP0109551); De Novo Triacylglycerol Biosynthesis TG(21:0/18:0/i-20:0) (SMP0109552); De Novo Triacylglycerol Biosynthesis TG(21:0/18:0/i-21:0) (SMP0109553); De Novo Triacylglycerol Biosynthesis TG(21:0/18:0/i-22:0) (SMP0109554); De Novo Triacylglycerol Biosynthesis TG(21:0/18:0/i-24:0) (SMP0109555); De Novo Triacylglycerol Biosynthesis TG(21:0/21:0/10:0) (SMP0108340); De Novo Triacylglycerol Biosynthesis TG(21:0/21:0/12:0) (SMP0108374); De Novo Triacylglycerol Biosynthesis TG(21:0/21:0/13:0) (SMP0108336); De Novo Triacylglycerol Biosynthesis TG(21:0/21:0/14:0) (SMP0108373); De Novo Triacylglycerol Biosynthesis TG(21:0/21:0/15:0) (SMP0108382); De Novo Triacylglycerol Biosynthesis TG(21:0/21:0/16:0) (SMP0108391); De Novo Triacylglycerol Biosynthesis TG(21:0/21:0/17:0) (SMP0108397); De Novo Triacylglycerol Biosynthesis TG(21:0/21:0/18:0) (SMP0108398); De Novo Triacylglycerol Biosynthesis TG(21:0/21:0/22:0) (SMP0108400); De Novo Triacylglycerol Biosynthesis TG(21:0/21:0/8:0) (SMP0108343); De Novo Triacylglycerol Biosynthesis TG(21:0/21:0/a-13:0) (SMP0109556); De Novo Triacylglycerol Biosynthesis TG(21:0/21:0/a-15:0) (SMP0109557); De Novo Triacylglycerol Biosynthesis TG(21:0/21:0/a-17:0) (SMP0109558); De Novo Triacylglycerol Biosynthesis TG(21:0/21:0/a-21:0) (SMP0109559); De Novo Triacylglycerol Biosynthesis TG(21:0/21:0/a-25:0) (SMP0109560); De Novo Triacylglycerol Biosynthesis TG(21:0/21:0/i-12:0) (SMP0109561); De Novo Triacylglycerol Biosynthesis TG(21:0/21:0/i-13:0) (SMP0109562); De Novo Triacylglycerol Biosynthesis TG(21:0/21:0/i-14:0) (SMP0109563); De Novo Triacylglycerol Biosynthesis TG(21:0/21:0/i-15:0) (SMP0109564); De Novo Triacylglycerol Biosynthesis TG(21:0/21:0/i-16:0) (SMP0109565); De Novo Triacylglycerol Biosynthesis TG(21:0/21:0/i-17:0) (SMP0109566); De Novo Triacylglycerol Biosynthesis TG(21:0/21:0/i-18:0) (SMP0109567); De Novo Triacylglycerol Biosynthesis TG(21:0/21:0/i-19:0) (SMP0109568); De Novo Triacylglycerol Biosynthesis TG(21:0/21:0/i-20:0) (SMP0109569); De Novo Triacylglycerol Biosynthesis TG(21:0/21:0/i-21:0) (SMP0109570); De Novo Triacylglycerol Biosynthesis TG(21:0/21:0/i-22:0) (SMP0109571); De Novo Triacylglycerol Biosynthesis TG(21:0/21:0/i-24:0) (SMP0109572); De Novo Triacylglycerol Biosynthesis TG(21:0/22:0/17:0) (SMP0108395); De Novo Triacylglycerol Biosynthesis TG(21:0/22:0/18:0) (SMP0108394); De Novo Triacylglycerol Biosynthesis TG(21:0/22:0/22:0) (SMP0108401); De Novo Triacylglycerol Biosynthesis TG(21:0/22:0/a-13:0) (SMP0109573); De Novo Triacylglycerol Biosynthesis TG(21:0/22:0/a-15:0) (SMP0109574); De Novo Triacylglycerol Biosynthesis TG(21:0/22:0/a-17:0) (SMP0109575); De Novo Triacylglycerol Biosynthesis TG(21:0/22:0/a-21:0) (SMP0109576); De Novo Triacylglycerol Biosynthesis TG(21:0/22:0/a-25:0) (SMP0109577); De Novo Triacylglycerol Biosynthesis TG(21:0/22:0/i-12:0) (SMP0109578); De Novo Triacylglycerol Biosynthesis TG(21:0/22:0/i-13:0) (SMP0109579); De Novo Triacylglycerol Biosynthesis TG(21:0/22:0/i-14:0) (SMP0109580); De Novo Triacylglycerol Biosynthesis TG(21:0/22:0/i-15:0) (SMP0109581); De Novo Triacylglycerol Biosynthesis TG(21:0/22:0/i-16:0) (SMP0109582); De Novo Triacylglycerol Biosynthesis TG(21:0/22:0/i-17:0) (SMP0109583); De Novo Triacylglycerol Biosynthesis TG(21:0/22:0/i-18:0) (SMP0109584); De Novo Triacylglycerol Biosynthesis TG(21:0/22:0/i-19:0) (SMP0109585); De Novo Triacylglycerol Biosynthesis TG(21:0/22:0/i-20:0) (SMP0109586); De Novo Triacylglycerol Biosynthesis TG(21:0/22:0/i-21:0) (SMP0109587); De Novo Triacylglycerol Biosynthesis TG(21:0/22:0/i-22:0) (SMP0109588); De Novo Triacylglycerol Biosynthesis TG(21:0/22:0/i-24:0) (SMP0109589); De Novo Triacylglycerol Biosynthesis TG(21:0/8:0/10:0) (SMP0108360); De Novo Triacylglycerol Biosynthesis TG(21:0/8:0/12:0) (SMP0108357); De Novo Triacylglycerol Biosynthesis TG(21:0/8:0/13:0) (SMP0108353); De Novo Triacylglycerol Biosynthesis TG(21:0/8:0/16:0) (SMP0108359); De Novo Triacylglycerol Biosynthesis TG(21:0/8:0/18:0) (SMP0108378); De Novo Triacylglycerol Biosynthesis TG(21:0/8:0/22:0) (SMP0108362); De Novo Triacylglycerol Biosynthesis TG(21:0/8:0/8:0) (SMP0108379); De Novo Triacylglycerol Biosynthesis TG(21:0/8:0/a-13:0) (SMP0109590); De Novo Triacylglycerol Biosynthesis TG(21:0/8:0/a-15:0) (SMP0109591); De Novo Triacylglycerol Biosynthesis TG(21:0/8:0/a-17:0) (SMP0109592); De Novo Triacylglycerol Biosynthesis TG(21:0/8:0/a-21:0) (SMP0109593); De Novo Triacylglycerol Biosynthesis TG(21:0/8:0/a-25:0) (SMP0109594); De Novo Triacylglycerol Biosynthesis TG(21:0/8:0/i-12:0) (SMP0109595); De Novo Triacylglycerol Biosynthesis TG(21:0/8:0/i-13:0) (SMP0109596); De Novo Triacylglycerol Biosynthesis TG(21:0/8:0/i-14:0) (SMP0109597); De Novo Triacylglycerol Biosynthesis TG(21:0/8:0/i-15:0) (SMP0109598); De Novo Triacylglycerol Biosynthesis TG(21:0/8:0/i-16:0) (SMP0109599); De Novo Triacylglycerol Biosynthesis TG(21:0/8:0/i-17:0) (SMP0109600); De Novo Triacylglycerol Biosynthesis TG(21:0/8:0/i-18:0) (SMP0109601); De Novo Triacylglycerol Biosynthesis TG(21:0/8:0/i-19:0) (SMP0109602); De Novo Triacylglycerol Biosynthesis TG(21:0/8:0/i-20:0) (SMP0109603); De Novo Triacylglycerol Biosynthesis TG(21:0/8:0/i-21:0) (SMP0109604); De Novo Triacylglycerol Biosynthesis TG(21:0/8:0/i-22:0) (SMP0109605); De Novo Triacylglycerol Biosynthesis TG(21:0/8:0/i-24:0) (SMP0109606); De Novo Triacylglycerol Biosynthesis TG(21:0/a-13:0/a-13:0) (SMP0109607); De Novo Triacylglycerol Biosynthesis TG(21:0/a-13:0/a-15:0) (SMP0109608); De Novo Triacylglycerol Biosynthesis TG(21:0/a-13:0/a-17:0) (SMP0109609); De Novo Triacylglycerol Biosynthesis TG(21:0/a-13:0/a-21:0) (SMP0109610); De Novo Triacylglycerol Biosynthesis TG(21:0/a-13:0/a-25:0) (SMP0109611)

Protein: Dihydroxyacetone phosphate acyltransferase (gene GNPAT, UniProt A4IF87, BMDBP00212) (part 38 of 47)